ZMAT5: innate immunity interactions
Curated in InnateDB. Organism: Homo sapiens.

ZRSR2 interacts with ZMAT5 (physical association). anti tag coimmunoprecipitation, epithelial cell, embryonic kidney cell line, PMID 26186194